# 1-(5-Phosphoribosyl)imidazole-4-acetate
KEGG compound C04437

## Properties
  Formula: C10H15N2O9P
  Exact mass: 338.0515
  Mol weight: 338.21

## Reactions
  ATP + Imidazole-4-acetate + 5-Phospho-alpha-D-ribose 1-diphosphate + H2O <=> ADP + Orthophosphate + 1-(5-Phosphoribosyl)imidazole-4-acetate + Diphosphate (R04068, EC 6.3.4.8)
  1-(5-Phosphoribosyl)imidazole-4-acetate + H2O <=> (1-Ribosylimidazole)-4-acetate + Orthophosphate (R04479)

## Pathways
  Histidine metabolism (map00340)

## Classification
  Glycosides > N-glycosides

## Cross-references
  PubChem: 7068
  ChEBI: 16805
  J-GLOBAL: J2.098.321C
